# Grm5
Organism: Mus musculus
Protein name: Metabotropic glutamate receptor 5

Receptors in cell-cell communication lists:
1. Efnb2 (Ephrin-B2): listed by Baccin 2020, OmniPath ligrecextra; most lists have ligand and receptor the other way round; membrane ligand; curators' verdict: not expressed; PMID 15745950